A lipid-related gene of Macaca mulatta (LIPID MAPS Proteome Database).

KEGG pathways: Fat digestion and absorption
GO function: enzyme activator activity (IEA)
GO process: digestion (IEA); lipid catabolic process (IEA)
GO component: extracellular vesicular exosome (IEA)
Domains: Colipase; Colipase, C-terminal; Colipase, N-terminal; Colipase, conserved site

This is CLPS, colipase, pancreatic (Macaca mulatta).